Reaction: CDP + G13161 = G13155 + CDP-alpha-D-abequose
Not balanced or not checked.

The same reaction in each source database:
- KEGG: CDP-abequose + G13155 <=> CDP + G13161

Names: CDP-alpha-D-abequose:2-O-acetyl-alpha-L-rhamnopyranosyl-(1->2)-alpha-D-mannopyranosyl-(1->2)-alpha-D-mannopyranosyl-(1->3)-alpha-D-galactopyranosyl-diphospho-ditrans,octacis-undecaprenol 3IV-alpha-abequosyltransferase (configuration retaining); CDP-abequose:alpha-L-Rha2OAc-(1->2)-alpha-D-Man-(1->2)-alpha-D-Man-(1->3)-alpha-D-Gal-PP-Und alpha-1,3-abequosyltransferase
EC numbers: 2.4.1.382 (CDP-abequose:alpha-L-Rha2OAc-(1->2)-alpha-D-Man-(1->2)-alpha-D-Man-(1->3)-alpha-D-Gal-PP-Und alpha-1,3-abequosyltransferase)
Source identifiers: KEGG R12744
MetaNetX MNXR192812
